Viridiplantae: enzymatic reactions outside pathways, EC 1.21

Source: PlantCyc

Reactions:
- 2',3,4,4',6'-pentahydroxychalcone + dioxygen <=> H+ + bracteatin + H2O (EC 1.21.3.6; RXN-3103)
   enzyme: aureusidin synthase [Antirrhinum majus], encoded by AmAS1; evidence: PMID 11073455
